CPD-19941 (cpd36211) in ModelSEED biochemistry

formula C7H8O8PR, charge -2; SMILES *CC(=O)CC(=O)OCC(=O)COP(=O)([O-])[O-]

Synonyms: a 2-oxo-3-(phosphooxy)propyl 3-oxoalkanoate; a 2-oxo-3-(phosphooxy)propyl medium-chain 3-oxo-fatty acid

MetaCyc CPD-19941

Formed in:
- Glycerone-phosphate + 3-Oxoacyl-[acyl-carrier protein] <=> ACP + CPD-19941 (rxn45609)
Consumed in:
- CPD-19941 <=> H2O + CPD-19943 (rxn41664)
- H2O + CPD-19941 <=> Phosphate + CPD-19942 (rxn45252)